Zalcitabine Action Pathway
Source: PathBank, through Pathway Commons. Organism: Homo sapiens.
Genes (0): 
Small molecules (5): ATP; N-[(4S,7R,8S)-8-methoxy-4,7,10-trimethyl-11-oxo-5-(1-oxopropyl)-2-oxa-5,10-diazabicyclo[10.4.0]hexadeca-1(12),13,15-trien-14-yl]methanesulfonamide; adenosine 5'-monophosphate; diphosphate(4-); zalcitabine
These relations were computed from reaction records, so a cited paper may support only one of the underlying steps.

Relations between its molecules:
zalcitabine is used to produce N-[(4S,7R,8S)-8-methoxy-4,7,10-trimethyl-11-oxo-5-(1-oxopropyl)-2-oxa-5,10-diazabicyclo[10.4.0]hexadeca-1(12),13,15-trien-14-yl]methanesulfonamide.
ATP is used to produce adenosine 5'-monophosphate, diphosphate(4-).